A human disease entry

Genes
  MYD88 (mutation) (MYD88 innate immune signal transduction adaptor)
  CD79B (mutation) (CD79b molecule)
  CARD11 (mutation) (caspase recruitment domain family member 11)
  TNFAIP3 (mutation) (TNF alpha induced protein 3)
  HLA-DRB5 (deletion) (major histocompatibility complex, class II, DR beta 5)
  CDKN2A (deletion) (cyclin dependent kinase inhibitor 2A)

Pathways
  B cell receptor signaling pathway (hsa04662)

Name of this disease: Primary central nervous system lymphoma
KEGG disease H02424
Category: Cancer

Primary central nervous system lymphoma (PCNSL) is an extranodal non-Hodgkin lymphoma (NHL) confined to the brain, leptomeninges, eyes, or spinal cord. Most PCNSLs are diffuse large B-cell lymphoma (DLBCL; 90%), with the remainder consisting of T-cell lymphomas, poorly characterized low-grade lymphomas, or Burkitt lymphomas. The molecular pathogenesis of PCNSL is now better understood. The B-cell receptor (BCR) signaling axis with its downstream target, NF-kappa B, is affected by frequent recurrent mutations, mainly in MYD88, CD79B and, less frequently, CARD11, and TNFAIP3. Recurring chromosomal losses affect the 6q, 6p21.32 (HLA locus) and 9p21 (CDKN2A locus) regions.

Subgroups
  Primary diffuse large B-cell lymphoma (DLBCL) of the central nervous system
  T-cell lymphoma
  Burkitt lymphoma

Classification
  Human diseases in ICD-11 classification > 02 Neoplasms > Neoplasms of haematopoietic or lymphoid tissues > Mature B-cell neoplasms > 2A81  Diffuse large B-cell lymphomas

Cross-references
  ICD-11: 2A81.5

References
  Citterio G et al. Primary central nervous system lymphoma. Crit Rev Oncol Hematol 113:97-110 (2017) doi:10.1016/j.critrevonc.2017.03.019
  Batchelor TT. Primary central nervous system lymphoma. Hematology Am Soc Hematol Educ Program 2016:379-385 (2016) doi:10.1182/asheducation-2016.1.379
  Grommes C and DeAngelis LM. Primary CNS Lymphoma. J Clin Oncol 35:2410-2418 (2017) doi:10.1200/JCO.2017.72.7602
  Batchelor TT. Primary central nervous system lymphoma: A curable disease. Hematol Oncol 37 Suppl 1:15-18 (2019) doi:10.1002/hon.2598
  Phillips EH et al. Primary CNS lymphoma. Curr Hematol Malig Rep 9:243-53 (2014) doi:10.1007/s11899-014-0217-2
